MNXR190676: AMP nucleosidase

Reaction: alpha-D-ribofuranose 5-phosphate (MNXM1363910) + adenine (MNXM168) = 2 H(+) (MNXM1) + AMP (MNXM728294) + H2O (WATER)
Mass and charge balanced.
Compounds:
- alpha-D-ribofuranose 5-phosphate (MNXM1363910; chebi:18189), C5H11O8P, charge 0, SMILES O=P(O)(O)OC[C@H]1O[C@H](O)[C@H](O)[C@@H]1O
- adenine (MNXM168; chebi:16708), C5H5N5, charge 0, SMILES NC1=C2N=CNC2=NC=N1
- H(+) (MNXM1; mnx:PROTON), H, charge 1, SMILES [H+]
- AMP (MNXM728294; chebi:456215), C10H12N5O7P, charge -2, SMILES NC1=NC=NC2=C1N=CN2[C@@H]1O[C@H](COP(=O)([O-])[O-])[C@@H](O)[C@H]1O
- H2O (WATER; mnx:WATER), H2O, charge 0, SMILES [H]O[H]
EC numbers: 3.2.2.4 (AMP nucleosidase)

The same reaction in each source database:
- BiGG AMPN (AMP nucleosidase): Adenine + Alpha-D-Ribose 5-phosphate = AMP C10H12N5O7P + H2O H2O
- KEGG R00182 (AMP phosphoribohydrolase): AMP + H2O <=> Adenine + D-Ribose 5-phosphate
- MetaCyc AMP-NUCLEOSID-RXN: AMP + H2O => D-ribofuranose 5-phosphate + adenine
- Rhea 20129: AMP + H2O = D-ribose 5-phosphate + adenine
- ModelSEED rxn00131 (AMP phosphoribohydrolase; AMP nucleosidase; R00182; adenosine monophosphate nucleosidase; adenylate nucleosidase): H2O + AMP = ribose-5-phosphate + Adenine
- ModelSEED rxn15018 (AMP phosphoribohydrolase; AMP nucleosidase; R00182): H2O + AMP = Adenine + alpha-D-Ribose 5-phosphate
